SOH1 (SGD:S000003095)
Organism: Saccharomyces cerevisiae S288C
Type: Gene Ontology causal activity model

Annotated activities:
- SOH1 acts in meiotic gene conversion [PMID 18069899]
- SOH1 acts in DNA recombination [PMID 23390378]
- SOH1 acts in transcription by RNA polymerase II [PMID 19368889]
- SOH1 acts in DNA repair [PMID 8849885]
Other statements:
- SOH1 (located in nucleus) [PMID 14562095]
- SOH1 (part of core mediator complex) [PMID 15477388]